Pathway figure: Membrane Traffic in Aspergillus oryzae and Related Filamentous Fungi
Paper: Membrane Traffic in Aspergillus oryzae and Related Filamentous Fungi. Yujiro Higuchi. J Fungi (Basel). 2021 Jul;7(7):534. PMC8303533, F1

Caption: Secretory pathway in A. oryzae. (A) Secretion mechanisms at the hyphal tip region are depicted. Secretory proteins are transported via vesicles from ER through Golgi to the apical vesicle cluster Spitzenkörper. Apical secretion is thought to be dependent mainly on actin cable and supportively on the microtubule. SV, secretory vesicle. (B) Secretion mechanisms to the septum and plasma membrane around the hyphal middle region are shown. Septum-directed secretion is dependent on the microtubule but independent of the actin cytoskeleton, but further detailed molecular mechanisms are unknown. The cytoplasmic acyl-CoA binding protein AoAcb2 is unconventionally secreted under carbon starvation conditions, in which a compartment for unconventional protein secretion (CUPS) might be involved. Plasma membrane transporters are potentially transported directly from ER, not via Golgi. As an example of secondary metabolite secretion, kojic acid (KA) is synthesized from glucose (Glc) by the biosynthetic enzyme KojA and secreted by the putative plasma membrane transporter KojT. Note that the localization and transport of plasma membrane transporters do not appear to be restricted around the hyphal middle region.
